Increased, blood potassium concentration leads to Occurrence, cardiac arrhythmia
Key event relationship 1140, AOP-Wiki
Upstream event: Increased, blood potassium concentration
Downstream event: Occurrence, cardiac arrhythmia

Part of:
- Organic anion transporter (OAT1) inhibition leading to renal failure and mortality (AOP 138)
- Cyclooxygenase 1 (COX1) inhibition leading to renal failure and mortality (AOP 177)
- unknown MIE leading to renal failure and mortality (AOP 186)